# Alfacalcidol (JAN/INN)
KEGG drug D01518
Also called: Alsiodol (TN)

[Properties]
Formula: C27H44O2
Exact mass: 400.3341
Mol weight: 400.64

[Efficacy]
Osteoporosis agent, Vitamin D receptor agonist

[Targets]
NR1I1 (VDR)

[Pathways of the targets]
Endocrine and other factor-regulated calcium reabsorption (hsa04961)
Mineral absorption (hsa04978)

[Class]
Gastrointestinal agent
DG01607  Vitamin D derivatives
DG01606  Activated vitamin D3
Musculo-skeletal system agent
DG03232  Osteoporosis agent

[Classification]
Anatomical Therapeutic Chemical (ATC) classification > A ALIMENTARY TRACT AND METABOLISM > A11 VITAMINS > A11C VITAMIN A AND D, INCL. COMBINATIONS OF THE TWO > A11CC Vitamin D and analogues > A11CC03 Alfacalcidol
Therapeutic category of drugs in Japan > 3  Agents affecting metabolism > 31  Vitamins > 311  Vitamins A and D preparations > 3112  Synthetic vitamin D preparations
Drug groups > Gastrointestinal agent > DG01607  Vitamin D derivatives > DG01606  Activated vitamin D3
Drug groups > Musculo-skeletal system agent > DG03232  Osteoporosis agent
Drug classes > Musculo-skeletal system agent > DG03232  Osteoporosis agent
Target-based classification of drugs > Nuclear receptors > Thyroid hormone like receptors > Vitamin D3 like receptor > NR1I1 (VDR)
Prodrugs [br08324.html]

[Comment]
Active form of prodrug: Calcitriol
Therapeutic category: 3112
ATC code: A11CC03
Product: D01518<JP>

[Cross-references]
CAS: 41294-56-8
PubChem: 7848581
PDB-CCD: M9B[PDBj]
LigandBox: D01518
NIKKAJI: J9.282G
